Metabolic pathway from ethanol to mevalonate in P
Mevalonate production from ethanol by direct conversion through acetyl-CoA using recombinant Pseudomonas putida, a novel biocatalyst for terpenoid production. Jeongmo Yang, et al. Microb Cell Fact. 2019;18:168. PMC6786281, F1

Metabolic pathway from ethanol to mevalonate in P. putida KT2440
